Organism: not recorded
EC: 2.7.1.107

## Reactions catalysed
Adenosine triphosphate + Sphinganine => Adenosine diphosphate + Sphinganine 1-phosphate
Sphingosine + Adenosine triphosphate => Sphingosine 1-phosphate + Adenosine diphosphate

Enzyme or complex: Sphingosine kinase 2 (LD11247p, Sk2, UniProt Q8T0C1)